Pathway figure: Unravelling the metabolic impact of SBS-associated microbial dysbiosis: Insights from the piglet short bowel syndrome model
Paper: Unravelling the metabolic impact of SBS-associated microbial dysbiosis: Insights from the piglet short bowel syndrome model. Prue M. Pereira-Fantini, et al. Sci Rep. 2017;7:43326. PMC5322370, F5

Caption: Metabolite names in black were detected in urine samples via FIA-MS. Metabolite names shown in bold represent differentially expressed metabolites and their associated abundance plot (25th to 75th percentile, relative to creatinine) in NOC (blue), sham (red) and SBS-ALD (green) animals, pre-multiple testing correction. *P < 0.05 NOC vs. SBS-ALD, **P < 0.01 NOC vs. SBS-ALD, ***P < 0.001 NOC vs. SBS-ALD, ^P < 0.05 sham vs. SBS-ALD, ^^P < 0.01 vs. SBS-ALD, ^^^P < 0.001 vs. SBS-ALD; black symbols representative uncorrected P value testing, red symbols represent significant metabolites following Bonferroni testing. N = 5–6/group.
